MNXR124297: Prostaglandin-F Synthase

Reaction: prostaglandin F2alpha (MNXM1364070) + NADP(+) (MNXM5) = H(+) (MNXM1) + prostaglandin H2 (MNXM730289) + NADPH (MNXM738702)
Mass and charge balanced.
EC numbers: 1.1.1; 1.1.1.-; 1.1.1.188 (prostaglandin-F synthase)

The same reaction in each source database:
- BiGG RE2799C (Prostaglandin-F Synthase): H+ + Nicotinamide adenine dinucleotide phosphate - reduced + Prostaglandin H2 = Nicotinamide adenine dinucleotide phosphate + Prostaglandin F2alpha
- KEGG R02264: Prostaglandin H2 + NADPH + H+ <=> Prostaglandin F2alpha + NADP+
- MetaCyc RXN-21136: prostaglandin F2alpha + NADP+ <= prostaglandin H2 + NADPH + H+
- Rhea 45312: prostaglandin F2alpha + NADP(+) = prostaglandin H2 + NADPH + H(+)
- SABIO-RK 7732: H+ + NADPH + Prostaglandin H2 = NADP+ + Prostaglandin F2alpha
- VMH RE2799C: Nicotinamide adenine dinucleotide phosphate + prostaglandin F2alpha(1-) => h + Nicotinamide adenine dinucleotide phosphate - reduced + prostaglandin H2(1-)
